Organism: Homo sapiens

Regulation collected from pathway and interaction resources:
1. PRKACA (cAMP-dependent protein kinase catalytic subunit alpha) acts on [this gene product] [PhosphoSite, iPTMnet, phosphoELM; PMID 17189248, 17463002]
2. GSK3B (Glycogen synthase kinase-3 beta) inhibits [this gene product] [PhosphoSite, SIGNOR; PMID 17681942]
3. MYC (Myc proto-oncogene protein) activates [this gene product] [SPIKE; PMID 17093053]
4. PRKCA (Protein kinase C alpha type) activates (majority of sources) or inhibits [this gene product] [PhosphoSite, SIGNOR, iPTMnet, phosphoELM; PMID 17463002]
5. Signalling regulators without a cited paper, each acts on [this gene product]: GSK3A [iPTMnet]; PRKX, PRKY [PhosphoSite, phosphoELM]
6. MYC (Myc proto-oncogene protein) induces transcription of [this gene product] [Pavlidis2021; PMID 18628958]
7. TWIST1 (Twist-related protein 1) induces transcription of [this gene product] [SIGNOR, TRRUST, DoRothEA confidence D; PMID 19051271]
8. TWIST2 (Twist-related protein 2) induces transcription of [this gene product] [SIGNOR, TRRUST, DoRothEA confidence D; PMID 19051271]
9. Phosphorylation at Thr455 by PRKCA [PhosphoSite, SIGNOR, phosphoELM; PMID 17463002]; PRKACA [PhosphoSite, phosphoELM]; PRKX [PhosphoSite, phosphoELM]; PRKY [PhosphoSite, phosphoELM]
10. Phosphorylation at Ser462 by PRKCA [PhosphoSite, SIGNOR, phosphoELM; PMID 17463002]
11. Phosphorylation at Ser571 by GSK3B [PhosphoSite, SIGNOR; PMID 17681942]
12. Phosphorylation at Ser574 by GSK3B [SIGNOR; PMID 17681942]
13. Phosphorylation at Ser575 by GSK3B [SIGNOR; PMID 17681942]
14. Binding partners, no direction known: [this gene product] [HINT, HuRI, IntAct; PMID 16820675, 28459447, 34583994, 25416956, 32296183]; CTPS2 [HINT, HuRI, IntAct; PMID 33961781, 35271311, 28514442, 32296183]; YWHAG [HPRD, SPIKE; PMID 15324660, 17145710]

Intercellular roles and location: intracellular

Target: CTPS1
Identifier: P17812
Protein name: CTP synthase 1